# CCDC88C
Type: protein
Organism: Homo sapiens
Identifier: Q9P219
Protein name: Protein Daple

Curated causal relations that act on it:
- DVL1P1 (Putative segment polarity protein dishevelled homolog DVL1P1) up-regulates CCDC88C by binding.
  Evidence (PMID 23151663; Homo sapiens): Daple binds to dvl and functions as a negative regulator of the wnt signalling pathway.